Target: TXN
Organism: Homo sapiens
Identifier: P10599
Protein name: Thioredoxin

Regulation collected from pathway and interaction resources:
1. MAP3K5 (Mitogen-activated protein kinase kinase kinase 5) acts on TXN [BioGRID, HINT, HPRD, InnateDB, IntAct, Lit-BM-17, NetPath, PhosphoPoint; PMID 15696199, 30186746, 34837535, 12089063, 12244106, 17724081, 19805025, 19880523, 21771788, 22095282, 9564042, 12077134, 10843682, 11689443, 17331951, 19018770, 20385180, 23291592, 25098452]
2. APEX1 (DNA repair nuclease/redox regulator APEX1) activates TXN [DIP, HINT, HPRD, SPIKE; PMID 8736558, 10585464, 11118054, 9108029, 18586825]
3. NFE2L2 (Nuclear factor erythroid 2-related factor 2) acts on TXN [ACSN, SPIKE; PMID 11279008, 17512463, 15728556]
4. GABPA (GA-binding protein alpha chain) activates TXN [SPIKE; PMID 19114066]
5. NOX1 (NADPH oxidase 1) acts on TXN [NRF2ome; PMID 20347035]
6. PRKCA (Protein kinase C alpha type) acts on TXN [PhosphoSite, iPTMnet, phosphoELM; PMID 20619274]
7. Signalling regulators without a cited paper, each inhibits TXN: ELANE [Wang]
8. Signalling regulators without a cited paper, each activates TXN: IFNG, MARK2, PTK2, PTK2B, TNF, TNFRSF1A, TRADD, YES1 [Wang]; TRAF2 [HuRI, Wang]
9. NFE2L2 (Nuclear factor erythroid 2-related factor 2) induces transcription of TXN [DoRothEA-A, ExTRI, GEREDB, GOA, JASPAR, KEGG, PAZAR, SIGNOR, DoRothEA confidence A; PMID 11279008, 12660821, 15521073, 15728556, 18629308, 22492997, 23413426]
10. FOXO3 (Forkhead box protein O3) induces transcription of TXN [ExTRI, NTNU.Curated; PMID 19592618, 20398632]
11. MYC (Myc proto-oncogene protein) induces transcription of TXN [DoRothEA-A, GEREDB, HTRI, HTRIdb, RegNetwork, TRED, DoRothEA confidence A; PMID 12695333, 16099847]
12. PPARA (Peroxisome proliferator-activated receptor alpha) induces transcription of TXN [ExTRI, GEREDB, NTNU.Curated; PMID 16492688, 18848838]
13. FOXP3 (Forkhead box protein P3) regulates transcription of TXN [HTRIdb; PMID 20554955]
14. HSF2 (Heat shock factor protein 2) induces transcription of TXN [ExTRI, TRRUST, DoRothEA confidence D; PMID 9374530]
15. JUN (Transcription factor Jun) induces transcription of TXN [RegNetwork, TRED, TRRUST, DoRothEA confidence A; PMID 12414792]
16. PARK7 (Parkinson disease protein 7) induces transcription of TXN [GOA; PMID 22492997]
17. PPARD (Peroxisome proliferator-activated receptor delta) induces transcription of TXN [GEREDB, SIGNOR, TRRUST, DoRothEA confidence D; PMID 18048767]
18. Phosphorylation at Thr76 by MELK [PhosphoSite]
19. Phosphorylation at Thr100 by PRKCA [PhosphoSite, phosphoELM]
20. Binding partners, no direction known: AIFM1 [BioGRID, HINT; PMID 26119781, 29568061, 33961781]; CNTN2 [Cui2007, Wang]; COL1A1 [HPRD, Lit-BM-17; PMID 12099690]; COPS5 [BioGRID, HPRD, IntAct, Lit-BM-17, SPIKE; PMID 28270496, 15480426, 21145461, 17145710]; EGFR [HINT, IntAct, Lit-BM-17, SPIKE; PMID 15657067, 20029029, 24658140, 31980649, 17145710]; FST [HINT, HuRI; PMID 12099690]; GAPDH [HINT, IntAct, SPIKE; PMID 17353931, 32814053, 17145710]; HEBP1 [KEGG]; KLF2 [KEGG]; MYD88 [InnateDB, IntAct, Lit-BM-17; PMID 21988832]; PRDX1 [BioGRID, Lit-BM-17, SPIKE; PMID 33338048, 10843682, 17557078]; TP53 [BioGRID, HINT; PMID 19681600, 15824742]; TXNIP [BioGRID, HINT, HPRD, HuRI, InnateDB, IntAct, KEGG, Lit-BM-17, NetPath; PMID 10814541, 16766796, 19605364, 21636804, 23519408, 24198286, 34085839, 34941434, 10419473, 16269462, 20023662, 23880345, 24389582, 32296183, 17603038, 19018770, 21705327]

Intercellular roles and location: ecm, extracellular, intracellular, secreted
NetPath pathways: Tumor necrosis factor (TNF) alpha